EC 4.1.1.50: adenosylmethionine decarboxylase (BRENDA) (part 4 of 5)
Reaction: S-adenosyl-L-methionine = S-adenosyl 3-(methylsulfanyl)propylamine + CO2

Xiao, Y.; McCloskey, D.E.; Phillips, M.A. RNA interference-mediated silencing of ornithine decarboxylase and spermidine synthase genes in Trypanosoma brucei provides insight into regulation of polyamine biosynthesis (2009), Eukaryot. Cell, 8, 747-755.
Organisms: Trypanosoma brucei
Substrates and products: S-adenosyl-L-methionine -> (5-deoxy-5-adenosyl)(3-aminopropyl)methylsulfonium salt + CO2
Function: physiological function (AdoMetDC activity controls the expression levels of the other spermidine biosynthetic enzymes)
Expression: the steady-state protein level of AdoMetDC is unaffected by alpha-difluoromethylornithine treatment
Names used: AdoMetDC; S-Adenosylmethionine decarboxylase

Kielosto, M.; Nummela, P.; Jaervinen, K.; Yin, M.; Hoelttae, E. Identification of integrins alpha6 and beta7 as c-Jun- and transformation-relevant genes in highly invasive fibrosarcoma cells (2009), Int. J. Cancer, 125, 1065-1073.
Organisms: Mus musculus
Substrates and products: S-adenosyl-L-methionine -> (5-deoxy-5-adenosyl)(3-aminopropyl)methylsulfonium salt + CO2
Source tissue: fibroblast; NIH-3T3 cell
Names used: Ado-MetDC; S-Adenosylmethionine decarboxylase

Lee, J.; Sperandio, V.; Frantz, D.E.; Longgood, J.; Camilli, A.; Phillips, M.A.; Michael, A.J. An alternative polyamine biosynthetic pathway is widespread in bacteria and essential for biofilm formation in Vibrio cholerae (2009), J. Biol. Chem., 284, 9899-9907.
Organisms: no activity in Vibrio cholerae

Cheng, L.; Zou, Y.; Ding, S.; Zhang, J.; Yu, X.; Cao, J.; Lu, G. Polyamine accumulation in transgenic tomato enhances the tolerance to high temperature stress (2009), J. Integr. Plant Biol., 51, 489-499.
Organisms: Saccharomyces cerevisiae
Substrates and products: S-adenosyl-L-methionine -> (5-deoxy-5-adenosyl)(3-aminopropyl)methylsulfonium salt + CO2
Cofactors: pyridoxal 5'-phosphate
Cloning: expressed in Solanum lycopersicum plants
Names used: S-Adenosyl-L-methionine decarboxylase; SAMDC

McCloskey, D.E.; Bale, S.; Secrist, J.A.; Tiwari, A.; Moss, T.H.; Valiyaveettil, J.; Brooks, W.H.; Guida, W.C.; Pegg, A.E.; Ealick, S.E. New insights into the design of inhibitors of human S-adenosylmethionine decarboxylase: Studies of adenine C8 substitution in structural analogues of S-adenosylmethionine (2009), J. Med. Chem., 52, 1388-1407.
Organisms: Homo sapiens
Protein: AMD1 (P17707) (proenzyme)
Substrates and products: S-adenosyl-L-methionine -> (5-deoxy-5-adenosyl)(3-aminopropyl)methylsulfonium salt + CO2
Cofactors: pyridoxal 5'-phosphate
Inhibitors (-): 4-amidinoindan-1-one-2'-amidinohydrazone (CGP48664A); 5'-deoxy 5'-[(2-guanidinoethyl)methylamino]adenosine (less than 5% inhibition at 0.1 mM); 5'-deoxy-5'-(2-methylaminoethylamino)adenosine (less than 5% inhibition at 0.1 mM); 5'-deoxy-5'-(3-methylaminopropylamino)-8-phenyladenosine sulfate (less than 5% inhibition at 0.1 mM); 5'-deoxy-5'-(N,N-dimethylamino)-8-methyladenosine; 5'-deoxy-5'-(N,N-dimethylamino)adenosine; 5'-deoxy-5'-dimethylsulfonio-8-methyladenosine chloride; 5'-deoxy-5'-dimethylsulfonioadenosine chloride; 5'-deoxy-5'-[(2-hydrazinocarbonylethyl)methylamino]-8-methyladenosine sulfate; 5'-deoxy-5'-[(2-hydrazinocarbonylethyl)methylamino]-adenosine sulfate; 5'-deoxy-5'-[(2-hydrazinoethyl)methylamino]adenosine; 5'-deoxy-5'-[(2-hydroxyamidinoethyl)methylamino]adenosine; 5'-Deoxy-5'-[(3-hydrazinopropyl)methylamino]adenosine; 5'-deoxy-5'-[(hydrazinocarbonylmethyl)methylamino]-8-methyladenosine; 5'-deoxy-8-(methylamino)-5'-(3-methylaminopropylamino)adenosine sulfate (less than 5% inhibition at 0.1 mM); 5'-deoxy-8-methyl-5'-(2-methylaminoethylamino)adenosine (less than 5% inhibition at 0.1 mM); 5'-[(2-aminoethyl)methylamino]-5'-deoxy-8-methyladenosine; 5'-[(2-aminoethyl)methylamino]-5'-deoxyadenosine (less than 5% inhibition at 0.1 mM); 5'-[(2-aminooxyethyl)methylamino]-5'-deoxy-8-(methylamino)adenosine sulfate; 5'-[(2-aminooxyethyl)methylamino]-5'-deoxy-8-methyladenosine sulfate; 5'-[(2-aminooxyethyl)methylamino]-5'-deoxy-8-phenyladenosine sulfate (less than 5% inhibition at 0.1 mM); 5'-[(2-aminooxyethyl)methylamino]-5'-deoxyadenosine; 5'-[(2-carboxamidoethyl)methyamino]-5'-deoxy-8-ethyladenosine sulfate; 5'-[(2-carboxamidoethyl)methylamino]-5'-deoxy-8-methyladenosine sulfate; 5'-[(2-carboxamidoethyl)methylamino]-5'-deoxyadenosine sulfate; 5'-[(3-aminopropyl)methylamino]-5'-deoxy-8-(methylamino)adenosine sulfate; 5'-[(3-aminopropyl)methylamino]-5'-deoxy-8-ethyladenosine sulfate; 5'-[(3-aminopropyl)methylamino]-5'-deoxy-8-methyladenosine sulfate; 5'-[(3-aminopropyl)methylamino]-5'-deoxy-8-phenyladenosine sulfate (less than 5% inhibition at 0.1 mM); 5'-[(3-aminopropyl)methylamino]-5'-deoxyadenosine sulfate; 5'-[(4-aminooxybutyl)methylamino]-5'-deoxy-8-(methylamino)adenosine sulfate; 5'-[(4-aminooxybutyl)methylamino]-5'-deoxy-8-ethyladenosine sulfate; 5'-[(4-aminooxybutyl)methylamino]-5'-deoxy-8-methyladenosine sulfate; 5'-[(4-aminooxybutyl)methylamino]-5'-deoxy-8-oxoadenosine sulfate; 5'-[(4-aminooxybutyl)methylamino]-5'-deoxy-8-phenyladenosine sulfate (less than 5% inhibition at 0.1 mM); 5'-[(4-aminooxybutyl)methylamino]-5'-deoxyadenosine sulfate; 5'-[(carboxamidomethyl)methylamino]-5'-deoxy-8-methyladenosine sulfate (less than 5% inhibition at 0.1 mM); 5'-[[(Z)-4-amino-2-butenyl]methylamino]-5'-deoxyadenosine; methylglyoxal bis(guanylhydrazone) (competitive inhibitor)
IC50: 0.000005 mM for 5'-[(4-aminooxybutyl)methylamino]-5'-deoxy-8-methyladenosine sulfate; 0.000007 mM for 5'-[(2-aminooxyethyl)methylamino]-5'-deoxy-8-methyladenosine sulfate; 0.000011 mM for 5'-[(4-aminooxybutyl)methylamino]-5'-deoxy-8-oxoadenosine sulfate; 0.000015 mM for 5'-[(4-aminooxybutyl)methylamino]-5'-deoxy-8-ethyladenosine sulfate; 0.000018 mM for 5'-[(4-aminooxybutyl)methylamino]-5'-deoxyadenosine sulfate; 0.000049 mM for 5'-[(4-aminooxybutyl)methylamino]-5'-deoxy-8-(methylamino)adenosine sulfate; 0.000055 mM for 5'-[(2-aminooxyethyl)methylamino]-5'-deoxyadenosine; 0.000086 mM for 5'-[(2-aminooxyethyl)methylamino]-5'-deoxy-8-(methylamino)adenosine sulfate; 0.00017 mM for 5'-deoxy-5'-[(2-hydrazinocarbonylethyl)methylamino]-8-methyladenosine; 0.0004 mM for 5'-[(2-carboxamidoethyl)methylamino]-5'-deoxy-8-methyladenosine sulfate; 0.0006 mM for 5'-deoxy-5'-(N,N-dimethylamino)-8-methyladenosine; 0.0015 mM for 5'-deoxy-5'-[(2-hydrazinocarbonylethyl)methylamino]-adenosine sulfate; 0.003 mM for 5'-deoxy-5'-dimethylsulfonio-8-methyladenosine chloride; 0.004 mM for 5'-[(2-carboxamidoethyl)methyamino]-5'-deoxy-8-ethyladenosine sulfate; 0.007 mM for 5'-[(2-carboxamidoethyl)methylamino]-5'-deoxyadenosine sulfate; 0.009 mM for 5'-deoxy-5'-(N,N-dimethylamino)adenosine; 0.015 mM for 5'-deoxy-5'-dimethylsulfonioadenosine chloride; 0.031 mM for 5'-deoxy-5'-[(hydrazinocarbonylmethyl)methylamino]-8-methyladenosine; 0.07 mM for 5'-[(3-aminopropyl)methylamino]-5'-deoxy-8-methyladenosine sulfate; 0.088 mM for 5'-[(2-aminoethyl)methylamino]-5'-deoxy-8-methyladenosine; 0.157 mM for 5'-deoxy-5'-[(2-hydroxyamidinoethyl)methylamino]adenosine; 0.42 mM for 5'-[(3-aminopropyl)methylamino]-5'-deoxy-8-ethyladenosine sulfate; 0.44 mM for 5'-[(3-aminopropyl)methylamino]-5'-deoxy-8-(methylamino)adenosine sulfate; 0.5 mM for 5'-[(3-aminopropyl)methylamino]-5'-deoxyadenosine sulfate
Crystal structure: AdoMetDC F223A mutant complexed with S-adenosylmethionine and the wild type protein complexed with several substituted inhibitors, hanging drop vapor diffusion method, at 22°C in 13-16% PEG 8000, 100 mM Tris, pH 8.0-9.0, and 10 mM dithiothreitol
Cloning: expressed in Escherichia coli BL21(DE3) JM109 cells
Purification: Talon metal affinity resin column chromatography and Sephadex G-75 gel filtration
Names used: AdoMetDC; S-Adenosylmethionine decarboxylase

Paschalidis, K.A.; Moschou, P.N.; Toumi, I.; Roubelakis-Angelakis, K.A. Polyamine anabolic/catabolic regulation along the woody grapevine plant axis (2009), J. Plant Physiol., 166, 1508-1519.
Organisms: Vitis vinifera
Expression: down-regulated (in all leaf areas, the biosynthetic enzyme activity of SAMDC sharply decreases with leaf age)
Source tissue: leaf
Names used: SAMDC

Huang, X.; Bie, Z. Cinnamic acid-inhibited ribulose-1,5-bisphosphate carboxylase activity is mediated through decreased spermine and changes in the ratio of polyamines in cowpea (2010), J. Plant Physiol., 167, 47-53.
Organisms: Vigna unguiculata
Protein: cultivar jiagongno.7
Inhibitors (-): methylglyoxal-bis (guanylhydrazone)
Names used: S-Adenosylmethionine decarboxylase; SAMDC

Koomoa, D.L.; Borsics, T.; Feith, D.J.; Coleman, C.C.; Wallick, C.J.; Gamper, I.; Pegg, A.E.; Bachmann, A.S. Inhibition of S-adenosylmethionine decarboxylase by inhibitor SAM486A connects polyamine metabolism with p53-Mdm2-Akt/protein kinase B regulation and apoptosis in neuroblastoma (2009), Mol. Cancer Ther., 8, 2067-2075.
Organisms: Homo sapiens
Substrates and products: S-adenosyl-L-methionine -> (5-deoxy-5-adenosyl)(3-aminopropyl)methylsulfonium salt + CO2
Cofactors: pyridoxal 5'-phosphate
Inhibitors (-): SAM486A (also known as CGP48664)
Source tissue: IMR-32 cell; neuroblastoma cell; SH-SY5Y cell; SK-N-SH cell
Names used: AdoMetDC; S-Adenosylmethionine decarboxylase

Hassan, M.; Oldach, K.; Baumann, U.; Langridge, P.; Sutton, T. Genes mapping to boron tolerance QTL in barley identified by suppression subtractive hybridization (2010), Plant Cell Environ., 33, 188-198.
Organisms: Hordeum vulgare
Protein: cultivars Sahara and Clipper
Expression: up-regulated (in barley cultivar Sahara, expression of SAMDC is up-regulated 1.7times by boron treatment surpassing the expression level in cultivar Clipper under boron condition. In cultivar Clipper, the gene is up-regulated 1.1fold)
Source tissue: shoot
Cloning: expressed in Saccharomyces cerevisiae strain INVSc2 using the expression vector pYES-DEST52
Names used: S-Adenosylmethionine decarboxylase; SAMDC

Peremarti, A.; Bassie, L.; Christou, P.; Capell, T. Spermine facilitates recovery from drought but does not confer drought tolerance in transgenic rice plants expressing Datura stramonium S-adenosylmethionine decarboxylase (2009), Plant Mol. Biol., 70, 253-264.
Organisms: Datura stramonium, Oryza sativa Japonica Group
Protein: SAMDC (Q96555) (proenzyme) [Datura stramonium]; SAMDC (Q0JC10) [Oryza sativa Japonica Group]
Substrates and products: S-adenosyl-L-methionine -> (5-deoxy-5-adenosyl)(3-aminopropyl)methylsulfonium salt + CO2 [Datura stramonium, Oryza sativa Japonica Group]
Cofactors: pyridoxal 5'-phosphate [Datura stramonium, Oryza sativa Japonica Group]
Expression: down-regulated (the levels of SAMDC1 mRNA are reduced after 3 d of drought stress, but after 6 d of stress and throughout the recovery period, steady-state SAMDC1 mRNA levels return to normal) [Datura stramonium, Oryza sativa Japonica Group]
Source tissue: leaf [Datura stramonium, Oryza sativa Japonica Group]
Cloning: expressed in Oryza sativa subspecies Japonica cultivar EYI105 [Datura stramonium]
Names used: S-Adenosylmethionine decarboxylase [Datura stramonium, Oryza sativa Japonica Group]; SAMDC [Datura stramonium, Oryza sativa Japonica Group]

Peremarti, A.; Bassie, L.; Yuan, D.; Pelacho, A.; Christou, P.; Capell, T. Transcriptional regulation of the rice arginine decarboxylase (Adc1) and S-adenosylmethionine decarboxylase (Samdc) genes by methyl jasmonate (2010), Plant Physiol. Biochem., 48, 553-559.
Organisms: Datura stramonium
Substrates and products: S-adenosyl-L-methionine -> (5-deoxy-5-adenosyl)(3-aminopropyl)methylsulfonium salt + CO2
Expression: down-regulated (exogenous methyl jasmonate transiently inhibits the expression of Samdc gene in the polyamine biosynthesis pathway, the level of Samdc1 mRNA falls by 50% after 6 h exposure to 0.2 mM methyl jasmonate, but returns to near initial levels after 48 h)
Cloning: expressed in Oryza sativa
Names used: S-Adenosylmethionine decarboxylase; SAM decarboxylase; SAMDC

Falasca, G.; Franceschetti, M.; Bagni, N.; Altamura, M.M.; Biasi, R. Polyamine biosynthesis and control of the development of functional pollen in kiwifruit (2010), Plant Physiol. Biochem., 48, 565-573.
Organisms: Actinidia deliciosa
Protein: variant deliciosa
Substrates and products: S-adenosyl-L-methionine -> (5-deoxy-5-adenosyl)(3-aminopropyl)methylsulfonium salt + CO2
Cofactors: pyridoxal 5'-phosphate
Inhibitors (-): methylglyoxal-bis (guanylhydrazone) (competitive inhibitor)
Expression: up-regulated (SAMDC is active early during pollen hydration and germination in vitro)
Localisation: soluble
Source tissue: soluble SAMDC is absent in male-sterile anthers; pollen (high levels of soluble SAMDCare found starting from the late uninucleate microspore stage, very high SAMDC activity is found in the wall residues of the aborted pollen)
Names used: S-adenosyl methionine decarboxylase; SAMDC

Wada, M.; Shirahata, A. Conformational stabilization of rat S-adenosylmethionine decarboxylase by putrescine (2010), Biol. Pharm. Bull., 33, 1800-1805.
Organisms: Rattus norvegicus
Activators (+): putrescine (the activity and processing of S-adenosylmethionine decarboxylase is stimulated by putrescine. About 80% of its activity remained after treatment with iodoacetic acid in the presence of putrescine)
Inhibitors (-): iodoacetic acid (after treatment with iodoacetic acid at 37°C for 1 h, the activity of AdoMetDC in the absence of putrescine is almost completely inhibited)
Source tissue: prostate gland
Thermal stability: 55 °C (the activity of AdoMetDC incubated at 37°C for 1 h in the absence of putrescine is decreased by 55%)
Names used: AdoMetDC; S-Adenosylmethionine decarboxylase

Wada, M.; Shirahata, A. Identification of the primary structure and post-translational modification of rat S-adenosylmethionine decarboxylase (2010), Biol. Pharm. Bull., 33, 891-894.
Organisms: Rattus norvegicus
Substrates and products: S-adenosyl-L-methionine -> (5-deoxy-5-adenosyl)(3-aminopropyl)-methylsulfonium salt + CO2
Cofactors: pyridoxal 5'-phosphate
Source tissue: prostate gland
Subunits: heterodimer (MALDI-TOF mass spectrometry)
Names used: AdoMetDC; S-Adenosylmethionine decarboxylase

Paasinen-Sohns, A.; Kaeaeriaeinen, E.; Yin, M.; Jaervinen, K.; Nummela, P.; Hoelttae, E. Chaotic neovascularization induced by aggressive fibrosarcoma cells overexpressing S-adenosylmethionine decarboxylase (2011), Int. J. Biochem. Cell Biol., 43, 441-454.
Organisms: Homo sapiens
Inhibitors (-): CGP 48664 (specific inhibitor of AdoMetDC)
Function: malfunction (overexpression of S-adenosylmethionine decarboxylase in rodent fibroblasts leads to aggressive transformants (Amdc-s cells) that have high invasive capacity in nude mice, invading rapidly from the subcutaneous injection site into the peritoneal cavity and its organs. Amdc-s-induced tumors show chaotic neovascularization, with abundant pleomorphic vessel-like structures that have noncontiguous or totally missing laminin (basement membrane) and CD31 (endothelial cell) immunoreactivity); physiological function (S-adenosylmethionine decarboxylase is a key enzyme in the biosynthesis of polyamines essential for cell proliferation)
Source tissue: fibroblast; fibrosarcoma cell; HT-1080 cell; MDA-MB-231 cell
Cloning: expressed in Amdc-s cells (NIH3T3 cells transfected with human AdoMetDC cDNA)
Names used: AdoMetDC; S-Adenosylmethionine decarboxylase

Wang, J.; Liu, J.; Kurosawa, T.; Nada, K.; Ban, Y.; Moriguchi, T. Cloning, biochemical identification, and expression analysis of a gene encoding S-adenosylmethionine decarboxylase in navel orange (Citrus sinensis Osbeck) (2010), J. Hortic. Sci. Biotechnol., 85, 219-226.
Organisms: Citrus sinensis
Protein: cultivar Newhall
Function: metabolism (S-adenosylmethionine decarboxylase is the rate-limiting enzyme for polyamine biosynthesis)
Expression: up-regulated (transcriptional levels of SAMDC in shoots are enhanced by treatment with 10% (w/v) polyethylene glycol. The steady state level of SAMDC mRNA varies in genotypes with varying levels of tolerance to salinity or to low temperature stress)
Source tissue: callus; shoot
Cloning: expressed in Escherichia coli
Names used: S-Adenosylmethionine decarboxylase; SAMDC

Williams, M.; Sprenger, J.; Human, E.; Al-Karadaghi, S.; Persson, L.; Louw, A.I.; Birkholtz, L.M. Biochemical characterisation and novel classification of monofunctional S-adenosylmethionine decarboxylase of Plasmodium falciparum (2011), Mol. Biochem. Parasitol., 180, 17-26.
Organisms: Plasmodium falciparum
Substrates and products: S-adenosyl-L-methionine -> (5-deoxy-5-adenosyl)(3-aminopropyl)-methylsulfonium salt + CO2
Activators (+): the AdoMetDC activity in the bifunctional enzyme is not stimulated by putrescine
Inhibitors (-): CGP48664 (non-competitive inhibition, i.e. 4-amidinoindan-1-one-2'-amidinohydrazone); MDL73811 (irreversible inhibitor, i.e. 5'-([(Z)-4-amino-2-butenyl]methylamino)-5'-deoxyadenosine)
Ki: 0.00033 mM for MDL73811 (recombinant AdoMetDC enzyme, in 50 mM KH2PO4 pH 7.5, 1 mM EDTA, 1 mM dithiothreitol, at 37°C); 0.0016 mM for MDL73811 (bifunctional AdoMetDC/ODC enzyme, in 50 mM KH2PO4 pH 7.5, 1 mM EDTA, 1 mM dithiothreitol, at 37°C); 0.003 mM for CGP48664 (native wild type AdoMetDC enzyme, in 50 mM KH2PO4 pH 7.5, 1 mM EDTA, 1 mM dithiothreitol, at 37°C); 0.00407 mM for CGP48664 (recombinant AdoMetDC enzyme, in 50 mM KH2PO4 pH 7.5, 1 mM EDTA, 1 mM dithiothreitol, at 37°C)
KM: 0.043 mM for S-adenosyl-L-methionine (bifunctional AdoMetDC/ODC enzyme, in 50 mM KH2PO4 pH 7.5, 1 mM EDTA, 1 mM dithiothreitol, at 37°C); 0.058 mM for S-adenosyl-L-methionine (native wild type AdoMetDC enzyme, in 50 mM KH2PO4 pH 7.5, 1 mM EDTA, 1 mM dithiothreitol, at 37°C); 0.25 mM for S-adenosyl-L-methionine (recombinant AdoMetDC enzyme, in 50 mM KH2PO4 pH 7.5, 1 mM EDTA, 1 mM dithiothreitol, at 37°C)
kcat: 0.088 s-1 for S-adenosyl-L-methionine (recombinant AdoMetDC enzyme, in 50 mM KH2PO4 pH 7.5, 1 mM EDTA, 1 mM dithiothreitol, at 37°C)
Specific activity: 0.088 µmol/min/mg (native wild type AdoMetDC enzyme, in 50 mM KH2PO4 pH 7.5, 1 mM EDTA, 1 mM dithiothreitol, at 37°C); 0.14 µmol/min/mg (recombinant AdoMetDC enzyme, in 50 mM KH2PO4 pH 7.5, 1 mM EDTA, 1 mM dithiothreitol, at 37°C)
Variants: C505S (the expression level and specific activity of the mutant is unchanged compared to the wild type enzyme. The mutant protein occurs mainly as a monomer)
Subunits: heterodimer (1 * 70000 + 1 * 9000, recombinant enzyme, SDS-PAGE)
Molecular weight: 9000 Da (1 * 70000 + 1 * 9000, recombinant enzyme, SDS-PAGE); 70000 Da (1 * 70000 + 1 * 9000, recombinant enzyme, SDS-PAGE)
Storage: -20°C, native wild type enzyme, 2 weeks, 55% loss of activity; 4°C and -20°C, recombinant enzyme, 2 weeks, no loss of activity; 4°C, native wild type enzyme, 2 weeks, 16% loss of activity
Cloning: expressed in Escherichia coli BL21 Star cells
Purification: Strep-Tactin affinity chromatography
Names used: AdoMetDC/ODC (bifunctional enzyme); S-adenosylmethionine decarboxy-lase/ornithine decarboxylase (bifunctional enzyme)

Gomez-Jimenez, M.C.; Paredes, M.A.; Gallardo, M.; Fernandez-Garcia, N.; Olmos, E.; Sanchez-Calle, I.M. Tissue-specific expression of olive S-adenosyl methionine decarboxylase and spermidine synthase genes and polyamine metabolism during flower opening and early fruit development (2010), Planta, 232, 629-647.
Organisms: Olea europaea
Protein: D2K8S5 (proenzyme; cultivars Arbequina and Picual)
Function: physiological function (the expression of SAMDC is involved in the ovary development)
Expression: down-regulated (during early fruit development, SAMDC transcript levels decline relative to the basal closed flower level at 7 days post anthesis A in both cultivars Arbequina and Picual. From 14 to 28 days post anthesis, SAMDC mRNA levels decrease to 50% in cultivar Arbequina fruit); up-regulated (at flower opening, SAMDC transcript levels rise 40fold and 5fold in comparison with those observed in the closed flower of olive cultivars Arbequina and Picual, respectively. The SAMDC mRNA accumulates at a constant level from 7 to 28 days post anthesis in cultivar Picual fruit and from 7 to 14 days post anthesis in cultivar Arbequina fruit)
Source tissue: exocarp; flower (in olive flowers, SAMDC gene transcripts are highly expressed in ovary wall, placenta and ovules, whereas no labeling is seen in the vascular bundle); fruit; leaf; mesocarp; plant ovule (nucellus, integuments and inner epidermis tissues of fertilized ovules); shoot
Subunits: x * 39086, calculated from amino acid sequence
Molecular weight: 39086 Da (x * 39086, calculated from amino acid sequence)
Names used: S-adenosyl methionine decarboxylase; SAM decarboxylase; SAMDC

Giles, T.N.; Graham, D.E. Crenarchaeal arginine decarboxylase evolved from an S-adenosylmethionine decarboxylase enzyme (2008), J. Biol. Chem., 283, 25829-25838.
Organisms: Saccharolobus solfataricus, Saccharolobus solfataricus P2
Protein: speH (Q9UWY8) [Saccharolobus solfataricus, Saccharolobus solfataricus P2]
Natural substrates and products: S-adenosyl-L-methionine -> (5-deoxy-5-adenosyl)(3-aminopropyl)methylsulfonium salt + CO2 [Saccharolobus solfataricus, Saccharolobus solfataricus P2]
Substrates and products: S-adenosyl-L-methionine -> (5-deoxy-5-adenosyl)(3-aminopropyl)methylsulfonium salt + CO2 (the crenarchaeal S-adenosylmethionine decarboxylase has no arginine decarboxylase activity) [Saccharolobus solfataricus, Saccharolobus solfataricus P2]
kcat/KM: 2.3 mM-1 s-1 for S-adenosyl-L-methionine (pH 8.0, 70°C) [Saccharolobus solfataricus]
Specific activity: 0.11 µmol/min/mg (pH 8.0, 70°C) [Saccharolobus solfataricus]
Variants: modeling and activity of a chimeric arginine decarboxylase/S-adenosylmethionine decarboxylase proteins. A chimeric protein containing the beta subunit of arginine decarboxylase (SSO0536) and the alpha subunit of S-adenosylmethionine decarboxylase (SSO0585) has arginine decarboxylase activity and no S-adenosylmethionine decarboxylase activity, implicating residues responsible for substrate specificity in the beta subunit [Saccharolobus solfataricus]
Subunits: dimer (2 * 16602, electrospray ionization mass spectrometry) [Saccharolobus solfataricus]; dimer (2 * 16680, calculated from sequence) [Saccharolobus solfataricus]
Molecular weight: 16602 Da (2 * 16602, electrospray ionization mass spectrometry) [Saccharolobus solfataricus]; 16680 Da (2 * 16680, calculated from sequence) [Saccharolobus solfataricus]; 33000 Da (His10-tagged enzyme, gel filtration) [Saccharolobus solfataricus]
pH optimum: 8 (assay at) [Saccharolobus solfataricus]
Temperature optimum: 70 °C (assay at) [Saccharolobus solfataricus]
Cloning: expression in Escherichia coli [Saccharolobus solfataricus]
Names used: AdoMetDC [Saccharolobus solfataricus]; protein SSO0585 [Saccharolobus solfataricus]

Lasanajak, Y.; Minocha, R.; Minocha, S.C.; Goyal, R.; Fatima, T.; Handa, A.K.; Mattoo, A.K. Enhanced flux of substrates into polyamine biosynthesis but not ethylene in tomato fruit engineered with yeast S-adenosylmethionine decarboxylase gene (2014), Amino Acids, 46, 729-742.
Organisms: Saccharomyces cerevisiae
Natural substrates and products: S-adenosyl-L-methionine -> S-adenosyl 3-(methylthio)propylamine + CO2
Function: physiological function (expression of the yeast enzyme in tomato reverses the ripening associated decline in spermidine and spermine levels observed in the azygous control fruit. About 2-3fold higher levels of labeled-spermidine in transgenic fruit expressing yeast enzyme confirm the enzymatic function of the introduced gene)
Cloning: expressed in Solanum lycopersicum cultivar Ohio 8245 fruit
Names used: S-Adenosylmethionine decarboxylase; SAMDC

Velez, N.; Brautigam, C.A.; Phillips, M.A. Trypanosoma brucei S-adenosylmethionine decarboxylase N terminus is essential for allosteric activation by the regulatory subunit prozyme (2013), J. Biol. Chem., 288, 5232-5240.
Organisms: Trypanosoma brucei
Natural substrates and products: S-adenosyl-L-methionine -> S-adenosyl 3-(methylthio)propylamine + CO2
Activators (+): enzyme activation likely involves a conformational change of the N-terminal peptide; putrescine
KM: 0.14 mM for S-adenosyl-L-methionine (wild type homodimeric enzyme, with 5 mM putrescine, at pH 8.0 and 37°C); 0.4 mM for S-adenosyl-L-methionine (wild type homodimeric enzyme, without putrescine, at pH 8.0 and 37°C)
kcat: 0.0058 s-1 for S-adenosyl-L-methionine (wild type homodimeric enzyme, without putrescine, at pH 8.0 and 37°C); 0.0065 s-1 for S-adenosyl-L-methionine (wild type homodimeric enzyme, with 5 mM putrescine, at pH 8.0 and 37°C)
kcat/KM: 15000 mM-1 s-1 for S-adenosyl-L-methionine (wild type homodimeric enzyme, without putrescine, at pH 8.0 and 37°C); 46000 mM-1 s-1 for S-adenosyl-L-methionine (wild type homodimeric enzyme, with 5 mM putrescine, at pH 8.0 and 37°C)
Subunits: homodimer
Cloning: expressed in Escherichia coli Top10 cells
Purification: Ni2+-agarose column chromatography
Names used: AdoMetDC; S-Adenosylmethionine decarboxylase

Xiao, Y.; Nguyen, S.; Kim, S.H.; Volkov, O.A.; Tu, B.P.; Phillips, M.A. Product feedback regulation implicated in translational control of the Trypanosoma brucei S-adenosylmethionine decarboxylase regulatory subunit prozyme (2013), Mol. Microbiol., 88, 846-861.
Organisms: Trypanosoma brucei
Natural substrates and products: S-adenosyl-L-methionine -> S-adenosyl 3-(methylthio)propylamine + CO2
Inhibitors (-): MDL 73811
Names used: AdoMetDC; S-Adenosylmethionine decarboxylase

Singh, S.P.; Agnihotri, P.; Pratap, J.V. Characterization of a novel putative S-adenosylmethionine decarboxylase-like protein from Leishmania donovani (2013), PLoS ONE, 8, e65912.
Organisms: Leishmania donovani
Protein: Q25264
Natural substrates and products: S-adenosyl-L-methionine -> S-adenosyl 3-(methylthio)propylamine + CO2
Cloning: expressed in Escherichia coli TG1 cells
Purification: IMAC column chromatography and Superdex 75 gel filtration
Names used: AdoMetDC

Feng, J.; Wu, J.; Dai, N.; Lin, S.; Xu, H.H.; Deng, Z.; He, X. Discovery and characterization of BlsE, a radical S-adenosyl-L-methionine decarboxylase involved in the blasticidin S biosynthetic pathway (2013), PLoS ONE, 8, e68545.
Organisms: Streptomyces griseochromogenes
Protein: Q841K9
Natural substrates and products: S-adenosyl-L-methionine -> S-adenosyl 3-(methylthio)propylamine + CO2
Cofactors: [4Fe-4S]-center (the fully reconstituted His6-tagged enzyme contains approximately 6.8 iron equivalents per monomer)
KM: 0.00193 mM for S-adenosyl-L-methionine (wild type enzyme, in 50 mM HEPES buffer (pH 8.0), at 25°C); 0.00196 mM for S-adenosyl-L-methionine (mutant enzyme M37Y, in 50 mM HEPES buffer (pH 8.0), at 25°C); 0.00204 mM for S-adenosyl-L-methionine (mutant enzyme M37W, in 50 mM HEPES buffer (pH 8.0), at 25°C); 0.00215 mM for S-adenosyl-L-methionine (mutant enzyme M37F, in 50 mM HEPES buffer (pH 8.0), at 25°C)
kcat: 0.021 s-1 for S-adenosyl-L-methionine (mutant enzyme M37Y, in 50 mM HEPES buffer (pH 8.0), at 25°C); 0.024 s-1 for S-adenosyl-L-methionine (mutant enzyme M37F, in 50 mM HEPES buffer (pH 8.0), at 25°C); 0.024 s-1 for S-adenosyl-L-methionine (mutant enzyme M37W, in 50 mM HEPES buffer (pH 8.0), at 25°C); 0.027 s-1 for S-adenosyl-L-methionine (wild type enzyme, in 50 mM HEPES buffer (pH 8.0), at 25°C)
kcat/KM: 630 mM-1 s-1 for S-adenosyl-L-methionine (mutant enzyme M37Y, in 50 mM HEPES buffer (pH 8.0), at 25°C); 680 mM-1 s-1 for S-adenosyl-L-methionine (mutant enzyme M37F, in 50 mM HEPES buffer (pH 8.0), at 25°C); 700 mM-1 s-1 for S-adenosyl-L-methionine (mutant enzyme M37W, in 50 mM HEPES buffer (pH 8.0), at 25°C); 840 mM-1 s-1 for S-adenosyl-L-methionine (wild type enzyme, in 50 mM HEPES buffer (pH 8.0), at 25°C)
Variants: M37F (the mutant shows reduced catalytic efficiency compared to the wild type enzyme); M37W (the mutant shows reduced catalytic efficiency compared to the wild type enzyme); M37Y (the mutant shows reduced catalytic efficiency compared to the wild type enzyme)
Subunits: monomer (1 * 40200, His6-tagged enzyme, SDS-PAGE)
Molecular weight: 40200 Da (gel filtration)
Cloning: expressed in Escherichia coli BL21 cells
Purification: Ni-NTA column chromatography, and gel filtration
Names used: BlsE; S-Adenosyl-L-methionine decarboxylase

Mishra, A.K.; Agnihotri, P.; Srivastava, V.K.; Pratap, J.V. Novel protein-protein interaction between spermidine synthase and S-adenosylmethionine decarboxylase from Leishmania donovani (2015), Biochem. Biophys. Res. Commun., 456, 637-642.
Organisms: Leishmania donovani
Natural substrates and products: S-adenosyl-L-methionine -> S-adenosyl 3-(methylthio)propylamine + CO2
Subunits: homodimer (2 * 35000, SDS-PAGE)
Molecular weight: 35000 Da (2 * 35000, SDS-PAGE); 68000 Da (gel filtration)
Cloning: expressed in Escherichia coli BL21(DE3) cells
Purification: GST affinity column chromatography
Names used: AdoMetDC; S-Adenosylmethionine decarboxylase

Volkov, O.A.; Brockway, A.J.; Wring, S.A.; Peel, M.; Chen, Z.; Phillips, M.A.; De Brabander, J.K. Species-selective pyrimidineamine inhibitors of Trypanosoma brucei S-adenosylmethionine decarboxylase (2018), J. Med. Chem., 61, 1182-1203 .
Organisms: Trypanosoma brucei brucei, Trypanosoma brucei brucei 927/4 GUTat10.1
Protein: Tb06.26G9.820;Tb06.26G9.910;Tb927.6.4410;Tb927.6.4460 (Q587A7) (sequence of proenzyme) [Trypanosoma brucei brucei, Trypanosoma brucei brucei 927/4 GUTat10.1]
Inhibitors (-): identification of a inhibitor series based on a pyrimidineamine pharmacophore. The pyrimidineamines show selectivity for Trypanosoma brucei enzyme over the human enzyme, inhibit parasite growth in whole-cell assay, and have good predicted blood-brain barrier penetration [Trypanosoma brucei brucei]; N4-(3,5-dibromophenyl)-6-methylpyrimidine-2,4-diamine (more than 100fold selectivity for Trypanosoma brucei enzyme over human enzyme) [Trypanosoma brucei brucei]; N4-(3,5-dichloro-4-fluorophenyl)-6-methylpyrimidine-2,4-diamine (more than 100fold selectivity for Trypanosoma brucei enzyme over human enzyme) [Trypanosoma brucei brucei]
IC50: 0.0015 mM for N4-(3,5-dichloro-4-fluorophenyl)-6-methylpyrimidine-2,4-diamine (pH 7.2, temperature not specified in the publication) [Trypanosoma brucei brucei]; 0.0019 mM for N4-(3,5-dibromophenyl)-6-methylpyrimidine-2,4-diamine (pH 7.2, temperature not specified in the publication) [Trypanosoma brucei brucei]
Crystal structure: structure of proenzyme in complex with putrescine and inhibitor N4-(3,5-dibromophenyl)-6-methylpyrimidine-2,4-diamine [Trypanosoma brucei brucei]
Names used: Tb927.6.4410 [Trypanosoma brucei brucei]

Wi, S.; Kim, S.; Kim, W.; Park, K. Constitutive S-adenosylmethionine decarboxylase gene expression increases drought tolerance through inhibition of reactive oxygen species accumulation in Arabidopsis (2014), Planta, 239, 979-988 .
Organisms: Capsicum annuum
Protein: K7R0T7 (proenzyme)
Function: physiological function (transgenic Arabidopsis thaliana constitutively expressing SAMDC show significantly enhanced drought tolerance. The levels of main polyamines are more significantly increased in SAMDC-overexpressing transgenic plants after 6 h of drought stress as compared to stressed wild-type plants. Basal transcription of polyamine oxidase shows a much higher level in unstressed-transgenic plants compared to wild-type. ROS-induced transcription of the metacaspase II gene is remarkably inhibited in transgenic plants)
Names used: SAMDC

Mo, H.J.; Sun, Y.X.; Zhu, X.L.; Wang, X.F.; Zhang, Y.; Yang, J.; Yan, G.J.; Ma, Z.Y. Cotton S-adenosylmethionine decarboxylase-mediated spermine biosynthesis is required for salicylic acid- and leucine-correlated signaling in the defense response to Verticillium dahliae (2016), Planta, 243, 1023-1039 .
Organisms: Gossypium hirsutum
Protein: SAMDC (F8V332)
Function: physiological function (silencing of S-adenosylmethionine decarboxylase and spermine synthase in cotton leaves leads to a significant accumulation of upstream substrates and, ultimately, enhanced plant susceptibility to Verticillium dahliae infection. Constitutive expression of S-adenosylmethionine decarboxylase in Arabidopsis thaliana is associated with greater Verticillium wilt resistance and higher accumulations of spermine, salicylic acid, and leucine during the infection period. Transgenic Arabidopsis plants that overexpress S-adenosylmethionine decarboxylase are more susceptible than the wild-type to Vermicillium dahliae and they also have impaired levels of putrescine and salicylic acid)
Expression: up-regulated (expression of both S-adenosylmethionine decarboxylase and spermine synthase is induced early and strongly by inoculation with Verticillium dahliae and application of plant hormones)